Biotin biosynthesis in Chlorobium phaeovibrioides (strain DSM 265 / 1930) (Prosthecochloris vibrioformis (strain DSM 265))

Class: Cofactor biosynthesis

Member: Malonyl-[acyl-carrier protein] O-methyltransferase, gene bioC (Cvib_1708), UniProt A4SGV9, EC 2.1.1.197
  malonyl-[ACP] + S-adenosyl-L-methionine = malonyl-[ACP] methyl ester + S-adenosyl-L-homocysteine [RHEA:17105]
  Function: Converts the free carboxyl group of a malonyl-thioester to its methyl ester by transfer of a methyl group from S-adenosyl-L-methionine (SAM). It allows to synthesize pimeloyl-ACP via the fatty acid synthetic pathway.
  Evidence for the pathway: by sequence model

Sub-pathway: biotin from 7,8-diaminononanoate
Step 2 of 2: Biotin synthase, gene bioB (Cvib_1711), UniProt A4SGW2, EC 2.8.1.6
  (4R,5S)-dethiobiotin + (sulfur carrier)-SH + 2 reduced [2Fe-2S]-[ferredoxin] + 2 S-adenosyl-L-methionine = (sulfur carrier)-H + biotin + 2 5'-deoxyadenosine + 2 L-methionine + 2 oxidized [2Fe-2S]-[ferredoxin] [RHEA:22060]
  Cofactors: [4Fe-4S] cluster, [2Fe-2S] cluster
  Function: Catalyzes the conversion of dethiobiotin (DTB) to biotin by the insertion of a sulfur atom into dethiobiotin via a radical-based mechanism.
  Evidence for the pathway: by sequence model
